Relations of Homo sapiens MLF2 in Comparative Toxicogenomics Database, through Pathway Commons
This database curates links between chemicals and genes. Its gene-to-gene pairs are inferred by rule, often only because both genes are linked to the same chemical, so the cited papers may not show a direct effect.

MLF2 has its expression controlled by INS [PMID 28628672].
MLF2 is affected by 3-isobutyl-1-methyl-7H-xanthine [PMID 28628672]; Arsenic [PMID 25304211]; FR900359 [PMID 37730182]; Flavonoids analog [PMID 15465739]; Selenium [PMID 19244175]; Vitamin E [PMID 19244175]; acetylsalicylic acid [PMID 15928584]; bisphenol F [PMID 28628672]; butan-1-ol [PMID 29432896]; cadmium dichloride [PMID 24527689]; caffeine [PMID 35688186]; cisplatin [PMID 27392435]; cyclosporin A [PMID 20106945, 25562108]; dexamethasone [PMID 28628672]; diazinon [PMID 22964155]; ethyl methanesulfonate [PMID 23649840]; formaldehyde [PMID 23649840]; indometacin [PMID 28628672]; methyl methanesulfonate [PMID 23649840]; ozone [PMID 35430440]; polyphenol [PMID 15465739]; thimerosal [PMID 27188386]; valproic acid [PMID 23179753, 28001369].